Ankrah2021 - Genome scale metabolic model of Drosophila gut microbe Acetobacter pomorum (BioModels MODEL2002040003): Sulfate assimilation
Organism: Acetobacter pomorum
2 reactions and 2 genes.

- ATP + H+ + Sulfate => Adenosine 5'-phosphosulfate + Diphosphate in the cytoplasm. Sulfate adenylyltransferase (EC 2.7.7.4), encoded by ApDm4_0657 or ApDm4_0656.
- Adenosine 5'-phosphosulfate + ATP => ADP + H+ + 3'-Phosphoadenylyl sulfate in the cytoplasm. Adenylyl-sulfate kinase (EC 2.7.1.25), encoded by ApDm4_0656.